Pcp4 (MGI:MGI:97509)
GO-CAM causal activity model. Organism: Mus musculus.

Annotated activities:
- Pcp4 has calmodulin binding [direct assay: PMID 22458599]